acetyl-valyl-isoleucyl-aspartyl-aldehyde
Homo sapiens, Comparative Toxicogenomics Database, MeSH C110923

Acetyl-valyl-isoleucyl-aspartyl-aldehyde results in decreased activity of protein:
- CASP6 (PMID 30576621)

Interactions in context:
- acetyl-valyl-isoleucyl-aspartyl-aldehyde inhibits the reaction [1-(2-chlorobenzyl)-5'-phenyl-3'H-spiro(indoline-3,2'-(1,3,4)thiadiazol)-2-one results in decreased expression of CCNB1 protein] (PMID 21903591)
- acetyl-valyl-isoleucyl-aspartyl-aldehyde inhibits the reaction [1-(2-chlorobenzyl)-5'-phenyl-3'H-spiro(indoline-3,2'-(1,3,4)thiadiazol)-2-one results in decreased expression of CDC20 protein] (PMID 21903591)
- acetyl-valyl-isoleucyl-aspartyl-aldehyde inhibits the reaction [Zinc deficiency results in increased cleavage of GCLC protein] (PMID 23377617)

Effects on cell and tissue processes:
- acetyl-valyl-isoleucyl-aspartyl-aldehyde inhibits the reaction [Chalcones analog results in increased negative regulation of mitotic cell cycle DNA replication], in U937 Cells (PMID 30576621)
- acetyl-valyl-isoleucyl-aspartyl-aldehyde inhibits the reaction [Chalcones analog results in increased positive regulation of apoptotic process], in U937 Cells (PMID 30576621)
